# Targets of RTF1

Organism: Saccharomyces cerevisiae S288C
Source: Saccharomyces Genome Database

Targets (8):
- HSP30 (YCR021C), Hsp30p: microarray RNA expression level
- PAC2 (YER007W), Pac2p: microarray RNA expression level
- YFL067W, uncharacterized protein: microarray RNA expression level
- CSS1 (YIL169C), Css1p: microarray RNA expression level
- NFG1 (YLR042C), Nfg1p: microarray RNA expression level
- CTS1 (YLR286C), chitinase: microarray RNA expression level
- YML133C, Y' element ATP-dependent helicase: microarray RNA expression level
- ARG1 (YOL058W), argininosuccinate synthase: microarray RNA expression level

Regulator gene: YGL244W, RNA polymerase-associated protein
